Gene set: ZIMMERLI_SAM_HOST/UNTREATED-24HPI_UP
Species: Arabidopsis thaliana
Database: PlantGSEA
Description: Upregulated genes for clones selected by SAM analysis-Host/Untreated-24 hpi (TableS3 PubmedID:15546348)
Collection: Literature

Genes (29):
ACD6, AT1G15670, AT1G27350, AT1G72910, AT1G80040, AT2G22690, AT3G17710, AT3G28940, AT3G51730, AT5G13030, AT5G21090, AT5G42050, AUF1, BCCP2, BG_PPAP, BIP1, CNX1, CYP83B1, HSF4, LYM2, MPK3, NHL3, PDF1.2, PDIL1-2, PR4,
SAR1, SR1, TRX5, TSB1
